Organism: Rattus norvegicus
Source: CORUM
Cell line: brain
Purification: coimmunoprecipitation
Reference: PMID 15723051

Subunits (3):
- Pard3 (par-3 family cell polarity regulator): Partitioning defective 3 homolog
- Prkcz (protein kinase C, zeta): Protein kinase C zeta type
- Tiam1 (TIAM Rac1 associated GEF 1): T-cell lymphoma invasion and metastasis 1

Complex: Par3-Prkcz-Tiam1 complex
Functions: anisotropic cell growth; neurogenesis; generation of neurons; axis specification; neuron differentiation
